Pathway: L-threonine biosynthesis
Organism: Persephonella marina (strain DSM 14350 / EX-H1)

Class: Amino-acid biosynthesis

Sub-pathway: L-threonine from L-aspartate
Step 4 of 5: Homoserine kinase, gene thrB (PERMA_1085), UniProt C0QQC5, EC 2.7.1.39
  L-homoserine + ATP = O-phospho-L-homoserine + ADP + H(+) [RHEA:13985]
  Location: Cytoplasm
  Function: Catalyzes the ATP-dependent phosphorylation of L-homoserine to L-homoserine phosphate.
  Evidence for the pathway: by sequence model
